Protein: CDKN1A (cyclin dependent kinase inhibitor 1A)
Species: Homo sapiens
Database: PhosphoSitePlus regulatory sites
Protein type: Cell cycle regulation; Inhibitor
UniProt: P38936

Modified sites with a known effect (18):
- K16 ubiquitylation: RQNPCGSkACRRLFG | function: protein degradation; ubiquitination | process: cell cycle regulation; carcinogenesis, induced; cell growth, induced | PMID 13678583; 17429006; 28446751
- T55 phosphorylation: RWNFDFVtETPLEGD | domain CDI | function: activity, induced; protein stabilization; molecular association, regulation; intracellular localization | process: cell differentiation, inhibited; cell cycle regulation; cell growth, inhibited; apoptosis, induced; signaling pathway regulation | protein binding: CDK2 (induced); MDM2 (disrupted); PPAR-gamma (induced); CDK4 (induced) | note: regulates adipocyte metabolism and obesity | PMID 31097688
- T57 phosphorylation: NFDFVTEtPLEGDFA | domain CDI | function: protein degradation; molecular association, regulation; protein stabilization; ubiquitination; intracellular localization; phosphorylation | process: cell cycle regulation; apoptosis, induced | protein binding: CDK4 (disrupted) | PMID 11779850; 19364816; 19822666; 23737759; 23745637
- K75 ubiquitylation: VRGLGLPkLYLPTGP | function: protein degradation; ubiquitination | note: under chelated Fe2+ conditions p21Cip1 is degraded by ubiquitin independent proteasomal degradation.; UV-induced | PMID 13678583; 17429006
- S114 phosphorylation: EEDHVDLsLSCTLVP | function: protein degradation | note: ubiquitination-independent degradation | PMID 17283049
- S130 phosphorylation: SGEQAEGsPGGPGDS | function: protein degradation; molecular association, regulation; protein stabilization; ubiquitination; intracellular localization; phosphorylation | process: cell cycle regulation | protein binding: CDK4 (disrupted); CDK2 (disrupted); CCND1 (disrupted) | PMID 12058028; 15964852; 16508017; 19364816; 22227330; 23737759; 27384476
- K141 ubiquitylation: PGDSQGRkRRQTSMT | function: protein degradation; ubiquitination | note: under chelated Fe2+ conditions p21Cip1 is degraded by ubiquitin independent proteasomal degradation.; UV-induced | PMID 13678583; 17429006
- K141 acetylation: PGDSQGRkRRQTSMT | function: protein stabilization; molecular association, regulation | process: cell cycle regulation; carcinogenesis, inhibited; cell growth, inhibited | protein binding: C8A (disrupted) | PMID 20154723
- T145 phosphorylation: QGRKRRQtSMTDFYH | function: protein degradation; protein stabilization; molecular association, regulation; intracellular localization; enzymatic activity, induced; phosphorylation | process: cell cycle regulation; carcinogenesis, induced; cell motility, induced; cell growth, induced; cell growth, inhibited | protein binding: CDK4 (disrupted); Akt2 (disrupted); CDK2 (disrupted); PCNA (disrupted) | PMID 11231573; 11463845; 11756412; 15001356; 15173090; 16982699; 17855660; 20307683; 21159648; 26436589; 33247204; 34069970
- S146 phosphorylation: GRKRRQTsMTDFYHS | function: protein degradation; protein stabilization; molecular association, regulation; intracellular localization | process: apoptosis, induced; cell growth, altered | PMID 10753973; 11756412; 17855660; 23886938
- S153 phosphorylation: SMTDFYHsKRRLIFS | function: molecular association, regulation; intracellular localization | protein binding: Calmodulin (disrupted) | note: S152 D mutation inhibts binding of CaM to p21. S152D disrupted stress fibers. Phosphorylation at S152 did not affect p21 binding to PCNA. ; Mutation GFP S152D showed an increase in cytoplasmic localization. S152D mutation showed decreased nuclear localization in both COS and NIH 3T3 cells in comparison to wild-type. | PMID 15851482; 16055744
- K154 ubiquitylation: MTDFYHSkRRLIFSK | function: protein degradation; ubiquitination | process: cell cycle regulation; carcinogenesis, induced; cell growth, induced | PMID 13678583; 17429006; 28446751
- K154 acetylation: MTDFYHSkRRLIFSK | function: protein stabilization; molecular association, regulation | process: cell cycle regulation; carcinogenesis, inhibited; cell growth, inhibited | protein binding: C8A (disrupted) | PMID 20154723
- R156 dimethylation: DFYHSKRrLIFSKRK | function: intracellular localization | note: cytoplasmic localization of p21 | PMID 26436589
- K161 ubiquitylation: KRRLIFSkRKP____ | function: protein degradation; ubiquitination | process: cell cycle regulation; carcinogenesis, induced; cell growth, induced; apoptosis, inhibited | PMID 13678583; 17429006; 28446751; 35732617
- K161 acetylation: KRRLIFSkRKP____ | function: protein stabilization; molecular association, regulation | process: cell cycle regulation; carcinogenesis, inhibited; cell growth, inhibited | protein binding: C8A (disrupted) | note: induces senescence and DNA-damage-induced cell cycle arrest | PMID 20154723; 23238566
- K163 ubiquitylation: RLIFSKRkP______ | function: protein degradation; ubiquitination | process: cell cycle regulation; carcinogenesis, induced; cell growth, induced | PMID 13678583; 17429006; 28446751
- K163 acetylation: RLIFSKRkP______ | function: protein stabilization; molecular association, regulation | process: cell cycle regulation; carcinogenesis, inhibited; cell growth, inhibited | protein binding: C8A (disrupted) | note: induces senescence and DNA-damage-induced cell cycle arrest | PMID 20154723; 23238566
